A drug

## Properties
  Formula: C11H17ClO7P2
  Exact mass: 358.0138
  Mol weight: 358.65

## Efficacy
  Anti-atherosclerotic, Peroxisome proliferator-activated receptor (PPAR) gamma antagonist

## Targets
  NR1C3 (PPARG)

## Pathways of the targets
  PPAR signaling pathway (hsa03320)

The drug described above: Mifobate (USAN/INN)
KEGG drug D05030
Also called: Clenicor (TN)

## Classification
  Target-based classification of drugs > Nuclear receptors > Thyroid hormone like receptors > Peroxisome proliferator-activated receptor (PPAR) > NR1C3 (PPARG)

## Cross-references
  CAS: 76541-72-5
  PubChem: 47206757
  LigandBox: D05030
  NIKKAJI: J92.198J
